# Chaperone
Organism: Homo sapiens
Source: Wang, function

Members (7):
CACNG7, CALR, CANX, DNAJA1, HSP90B1, HSPA5, PADI1